Caption: Regulation of glutamine and glucose metabolism defines the ability of hematopoietic stem cells (HSC) to differentiate into erythroid versus myeloid lineages in vitro and in vivo. A) Glutamine uptake and glutaminolys is in support of de novo nucleotide biosynthesis and tricarboxylic acid cycle α-ketoglutarate generation are critical for HSC erythroid lineage commitment. Alternative metabolic pathways that support nucleotide synthesis, including 2-deoxyglucose (2-DG) blunting of glucose metabolism away from glycolys is toward the pentose phosphate pathway promotes erythropoiesis. B) In contrast, impairing nucleotide biosynthesis during erythropoietin-induced differentiation by impeding upstream glutamine synthesis (methionine sulfoximine, MSO), glutamine uptake, glutaminolys is (6-diao-5-oxo-L-norleucine, DON), transaminase reactions (aminooxyacetic acid, AOA) or blocking glucose entry into the pentose phosphate pathway (6-aminonicotinamide, 6-AN) skews lineage commitment away from erythroid, and toward myeloid fate. Supplementation with nucleosides rescues erythropoiesis, establishing the importance of de novo nucleotide biosynthesis for erythroid lineage commitment. GDH – glutamine dehydrogenase, GPAT – glutamine phosphoribosylpyrophosphateamidotransferase, GS – glutamine synthetase, G-6-P – glucose-6-phosphate, G6PD –glucose-6-phosphate dehydrogenase, PRA 5-Phosphoribosylamine, PRPP– 5-phosphoribosyl-1-pyrophosphate.
Paper: Stem Cell Lineage Specification: You Become What You Eat. Clifford D.L. Folmes, et al. Cell Metab. ;20(3):389-391. PMC4155325, F1
Pathway figure: Stem Cell Lineage Specification: You Become What You Eat
